Reactions recorded in ECMDB (Escherichia coli K-12 MG1655)

2 PGP(14:0/19:0) + Water => 2 PG(14:0/19:0) + Phosphate (PW_R005770)
2 PGP(19:0/14:0) + Water => 2 PG(19:0/14:0) + Phosphate (PW_R005771)
2 PGP(14:0/19:0cycv8c) + Water => 2 PG(14:0/19:0cycv8c) + Phosphate (PW_R005772)
Phosphoenolpyruvic acid + Shikimate 3-phosphate <=> 5-O-(1-Carboxyvinyl)-3-phosphoshikimate + Phosphate (R03460; PMID 21988831)
2 PGP(15:0cyclo/12:0(3-OH)) + Water => 2 PG(15:0cyclo/12:0(3-OH)) + Phosphate (PW_R005773)
2 PGP(15:0cyclo/15:0cyclo) + Water => 2 PG(15:0cyclo/15:0cyclo) + Phosphate (PW_R005774)
2 PGP(15:0cyclo/16:0) + Water => 2 PG(15:0cyclo/16:0) + Phosphate (PW_R005776)
2 PGP(16:0/15:0) + Water => 2 PG(16:0/15:0) + Phosphate (PW_R005777)
2 PGP(15:0cyclo/17:0cycw7c) + Water => 2 PG(15:0cyclo/17:0cycw7c) + Phosphate (PW_R005778)
2 PGP(15:0cyclo/19:0cycv8c) + Water => 2 PG(15:0cyclo/19:0cycv8c) + Phosphate (PW_R005779)
2 PGP(16:0/17:0) + Water => 2 PG(16:0/17:0) + Phosphate (PW_R005780)
2 PGP(17:0/16:0) + Water => 2 PG(17:0/16:0) + Phosphate (PW_R005781)
2 PGP(16:1(9Z)/10:0(3-OH)) + Water => 2 PG(16:1(9Z)/10:0(3-OH)) + Phosphate (PW_R005782)
2 PGP(16:1(9Z)/15:0) + Water => 2 PG(16:1(9Z)/15:0) + Phosphate (PW_R005783)
Hypoxanthine + Phosphoribosyl pyrophosphate <=> Inosinic acid + Pyrophosphate (R01132; PMID 22102590, 21988831)
Adenosine triphosphate + Cytidine monophosphate <=> ADP + CDP (R00512; PMID 21988831)
2 PGP(16:1(9Z)/19:0cycv8c) + Water => 2 PG(16:1(9Z)/19:0cycv8c) + Phosphate (PW_R005784)
2 PGP(17:0cycw7c/14:0) + Water => 2 PG(17:0cycw7c/14:0) + Phosphate (PW_R005786)
2 PGP(17:0cycw7c/16:0) + Water => 2 PG(17:0cycw7c/16:0) + Phosphate (PW_R005787)
2 PGP(17:0cycw7c/16:1(9Z)) + Water => 2 PG(17:0cycw7c/16:1(9Z)) + Phosphate (PW_R005788)
2 PGP(17:0cycw7c/17:0cycw7c) + Water => 2 PG(17:0cycw7c/17:0cycw7c) + Phosphate (PW_R005789)
2 PGP(17:0cycw7c/18:1(9Z)) + Water => 2 PG(17:0cycw7c/18:1(9Z)) + Phosphate (PW_R005790)
2 PGP(18:1(9Z)/17:0cycw7c) + Water => 2 PG(18:1(9Z)/17:0cycw7c) + Phosphate (PW_R005791)
2 PGP(17:0cycw7c/19:0cycv8c) + Water => 2 PG(17:0cycw7c/19:0cycv8c) + Phosphate (PW_R005792)
2 PGP(19:0cycv8c/17:0cycw7c) + Water => 2 PG(19:0cycv8c/17:0cycw7c) + Phosphate (PW_R005793)
2 PGP(18:0/12:0) + Water => 2 PG(18:0/12:0) + Phosphate (PW_R005794)
2 PGP(18:0/18:1(9Z)) + Water => 2 PG(18:0/18:1(9Z)) + Phosphate (PW_R005795)
2 PGP(18:1(11Z)/14:0) + Water => 2 PG(18:1(11Z)/14:0) + Phosphate (PW_R005796)
2 PGP(18:1(9Z)/10:0(3-OH)) + Water => 2 PG(18:1(9Z)/10:0(3-OH)) + Phosphate (PW_R005797)
2 PGP(18:1(9Z)/12:0) + Water => 2 PG(18:1(9Z)/12:0) + Phosphate (PW_R005798)
2 PGP(18:1(9Z)/15:0) + Water => 2 PG(18:1(9Z)/15:0) + Phosphate (PW_R005799)
2 PGP(18:1(9Z)/15:0cyclo) + Water => 2 PG(18:1(9Z)/15:0cyclo) + Phosphate (PW_R005800)
2 PGP(19:0/16:0) + Water => 2 PG(19:0/16:0) + Phosphate (PW_R005802)
2 PGP(19:0/17:0) + Water => 2 PG(19:0/17:0) + Phosphate (PW_R005803)
2 PGP(19:0cycv8c/19:0cycv8c) + Water => 2 PG(19:0cycv8c/19:0cycv8c) + Phosphate (PW_R005804)
2 PG(15:0cyclo/15:0cyclo) => Glycerol + CL(15:0cyclo/15:0cyclo/15:0cyclo/15:0cyclo) (PW_R005775)
Adenosine triphosphate + core oligosaccharide lipid A + Water => ADP + Hydrogen ion + Phosphate + core oligosaccharide lipid A (PMID 21988831)
2 PG(16:1(9Z)/19:0cycv8c) => CL(16:1(9Z)/19:0cycv8c/16:1(9Z)/19:0cycv8c) + Glycerol (PW_R005785)
2 PG(18:1(9Z)/15:0cyclo) => Glycerol + CL(18:1(9Z)/15:0cyclo/18:1(9Z)/15:0cyclo) (PW_R005801)
2-(alpha-D-Mannosyl)-3-phosphoglycerate + Water => 2(alpha-D-Mannosyl)-D-glycerate + Phosphate (PW_R005805)
Pyruvic acid => Carbon dioxide + 2-Acetolactate (PW_R005828)
PS(19:iso/17:0cycw7c) + Hydrogen ion => PE(19:iso/17:0cycw7c) + Carbon dioxide (PW_R005810)
PS(10:0(3-OH)/17:0cycw7c) + Hydrogen ion => PE(10:0(3-OH)/17:0cycw7c) + Carbon dioxide (PW_R005811)
PS(14:0(3-OH)/18:1(9Z)) + Hydrogen ion => PE(14:0(3-OH)/18:1(9Z)) + Carbon dioxide (PW_R005812)
PS(18:1(9Z)/14:0(3-OH)) + Hydrogen ion => PE(18:1(9Z)/14:0(3-OH)) + Carbon dioxide (PW_R005813)
PS(14:0/15:0cyclo) + Hydrogen ion => PE(14:0/15:0cyclo) + Carbon dioxide (PW_R005814)
PS(15:0cyclo/14:0) + Hydrogen ion => PE(15:0cyclo/14:0) + Carbon dioxide (PW_R005815)
Adenosine triphosphate + Water + cold adapted KDO(2)-lipid (A) => ADP + Hydrogen ion + Phosphate + cold adapted KDO(2)-lipid (A) (PMID 21988831)
PS(14:0/19:0cycv8c) + Hydrogen ion => PE(14:0/19:0cycv8c) + Carbon dioxide (PW_R005817)
PS(14:0/19:0cycw8c) + Hydrogen ion => PE(14:0/19:0cycw8c) + Carbon dioxide (PW_R005818)
PS(15:0cyclo/15:0cyclo) + Hydrogen ion => PE(15:0cyclo/15:0cyclo) + Carbon dioxide (PW_R005819)
PS(15:0cyclo/16:0) + Hydrogen ion => PE(15:0cyclo/16:0) + Carbon dioxide (PW_R005820)
PS(15:0cyclo/17:0cycw7c) + Hydrogen ion => PE(15:0cyclo/17:0cycw7c) + Carbon dioxide (PW_R005821)
PS(17:0cycw7c/15:0cyclo) + Hydrogen ion => PE(17:0cycw7c/15:0cyclo) + Carbon dioxide (PW_R005822)
PS(15:0cyclo/19:0cycv8c) + Hydrogen ion => PE(15:0cyclo/19:0cycv8c) + Carbon dioxide (PW_R005823)
PS(19:0cycv8c/15:0cyclo) + Hydrogen ion => PE(19:0cycv8c/15:0cyclo) + Carbon dioxide (PW_R005824)
PS(16:0/14:0(3-OH)) + Hydrogen ion => PE(16:0/14:0(3-OH)) + Carbon dioxide (PW_R005825)
Adenosine triphosphate + Water + PA(16:0/16:0) => ADP + Hydrogen ion + Phosphate + PA(16:0/16:0) (PMID 21988831)
PS(16:0/19:0cycv8c) + Hydrogen ion => PE(16:0/19:0cycv8c) + Carbon dioxide (PW_R005827)
PS(16:1(9Z)/17:0cycw7c) + Hydrogen ion => PE(16:1(9Z)/17:0cycw7c) + Carbon dioxide (PW_R005829)